Tnfrsf1a: innate immunity interactions
Curated in InnateDB. Organism: Mus musculus.

Pro-Grn physically associates with Tnfrsf1a (Tnfr1) (physical association). coimmunoprecipitation, epithelial cell, chondrocyte, PMID 24703938